MNXR96124: AMP/ATP transporter, endoplasmic reticulum

Reaction: ATP (MNXM3) [side 1] + AMP (MNXM728294) [side 2] = ATP (MNXM3) [side 2] + AMP (MNXM728294) [side 1]
Mass and charge balanced. Transport between compartments.
Compounds:
- ATP (MNXM3; chebi:30616), C10H12N5O13P3, charge -4, SMILES NC1=NC=NC2=C1N=CN2[C@@H]1O[C@H](COP(=O)([O-])OP(=O)([O-])OP(=O)([O-])[O-])[C@@H](O)[C@H]1O
- AMP (MNXM728294; chebi:456215), C10H12N5O7P, charge -2, SMILES NC1=NC=NC2=C1N=CN2[C@@H]1O[C@H](COP(=O)([O-])[O-])[C@@H](O)[C@H]1O
EC numbers: 2.A.29.20.1

The same reaction in each source database:
- BiGG ATP2ter (AMP/ATP transporter, endoplasmic reticulum): AMP C10H12N5O7P [cytosol] + ATP C10H12N5O13P3 [endoplasmic reticulum] = ATP C10H12N5O13P3 [cytosol] + AMP C10H12N5O7P [endoplasmic reticulum]
- BiGG r0812 (Mitochondrial Carrier (MC)): AMP C10H12N5O7P [cytosol] + ATP C10H12N5O13P3 [peroxisome] = ATP C10H12N5O13P3 [cytosol] + AMP C10H12N5O7P [peroxisome]
- VMH ATP2ter: ATP [cytosol] + AMP [endoplasmic reticulum] => AMP [cytosol] + ATP [endoplasmic reticulum]
- VMH r0812: ATP [cytosol] + AMP [peroxisome] => AMP [cytosol] + ATP [peroxisome]
